Reaction: NADH + trans,octa-cis-decaprenylphospho-beta-D-erythro-pentofuranosid-2-ulose + H(+) = trans,octa-cis-decaprenylphospho-beta-D-ribofuranose + NAD(+)
Mass and charge balanced.
Compounds:
- NADH (MNXM10; chebi:57945), C21H27N7O14P2, charge -2, SMILES NC(=O)C1=CN([C@@H]2O[C@H](COP(=O)([O-])OP(=O)([O-])OC[C@H]3O[C@@H](N4C=NC5=C4N=CN=C5N)[C@H](O)[C@@H]3O)[C@@H](O)[C@H]2O)C=CC1
- trans,octa-cis-decaprenylphospho-beta-D-erythro-pentofuranosid-2-ulose (MNXM1364643; chebi:65067), C55H88O8P, charge -1, SMILES CC(C)=CCC/C(C)=C/CC/C(C)=C\CC/C(C)=C\CC/C(C)=C\CC/C(C)=C\CC/C(C)=C\CC/C(C)=C\CC/C(C)=C\CC/C(C)=C\COP(=O)([O-])O[C@@H]1O[C@H](CO)[C@@H](O)C1=O
- H(+) (MNXM1; mnx:PROTON), H, charge 1, SMILES [H+]
- trans,octa-cis-decaprenylphospho-beta-D-ribofuranose (MNXM1364647; chebi:66881), C55H90O8P, charge -1, SMILES CC(C)=CCC/C(C)=C/CC/C(C)=C\CC/C(C)=C\CC/C(C)=C\CC/C(C)=C\CC/C(C)=C\CC/C(C)=C\CC/C(C)=C\CC/C(C)=C\COP(=O)([O-])O[C@@H]1O[C@H](CO)[C@@H](O)[C@H]1O
- NAD(+) (MNXM8; chebi:57540), C21H26N7O14P2, charge -1, SMILES NC(=O)C1=CC=C[N+]([C@@H]2O[C@H](COP(=O)([O-])OP(=O)([O-])OC[C@H]3O[C@@H](N4C=NC5=C4N=CN=C5N)[C@H](O)[C@@H]3O)[C@@H](O)[C@H]2O)=C1

The same reaction in each source database:
- ModelSEED: NAD + DPR = NADH + H+ + DPX

Names: RXN-11080.c.metaexp.NAD_NADH

Source identifiers: ModelSEED rxn37038
MetaNetX MNXR182136
